KCNA5: pathway-derived functional interactions
Reactome functional interaction network. Organism: Homo sapiens.

KCNA5 is functionally linked, without direction, to [same complex] KCNAB1, KCNAB2, KCNAB3.